Air Pollutants (part 24 of 49)
Mus musculus, Comparative Toxicogenomics Database, MeSH D000393

- [Air Pollutants results in increased abundance of Soot] which results in decreased expression of LMCD1 mRNA (PMID 34911549)
- [Air Pollutants results in increased abundance of [Ozone co-treated with Soot]] which results in increased expression of LMNB1 mRNA (PMID 34911549)
- [Air Pollutants results in increased abundance of Ozone] which results in increased expression of LMNB1 mRNA (PMID 34911549)
- [Air Pollutants results in increased abundance of Soot] which results in increased expression of LMNB1 mRNA (PMID 34911549)
- [Air Pollutants results in increased abundance of [Ozone co-treated with Soot]] which results in increased expression of LMNB2 mRNA (PMID 34911549)
- [Air Pollutants results in increased abundance of Ozone] which results in increased expression of LMNB2 mRNA (PMID 34911549)
- [Air Pollutants results in increased abundance of [Ozone co-treated with Soot]] which results in decreased expression of LMNTD1 mRNA (PMID 34911549)
- [Air Pollutants results in increased abundance of Ozone] which results in decreased expression of LMNTD1 mRNA (PMID 34911549)
- [Air Pollutants results in increased abundance of Ozone] which results in decreased expression of LMO4 mRNA (PMID 27106289)
- [Air Pollutants results in increased abundance of [Ozone co-treated with Soot]] which results in increased expression of LMO7 mRNA (PMID 34911549)
- [Air Pollutants results in increased abundance of Ozone] which results in increased expression of LMO7 mRNA (PMID 34911549)
- [Air Pollutants results in increased abundance of Ozone] which results in decreased expression of LMOD2 mRNA (PMID 34911549)
- [Air Pollutants results in increased abundance of Particulate Matter] which results in increased expression of LMTK3 mRNA (PMID 32579111)
- [Air Pollutants results in increased abundance of Particulate Matter] which results in decreased expression of LOCKD mRNA (PMID 36008994)
- [Air Pollutants results in increased abundance of [Ozone co-treated with Soot]] which results in increased expression of LONRF3 mRNA (PMID 34911549)
- [Air Pollutants results in increased abundance of Ozone] which results in increased expression of LONRF3 mRNA (PMID 27106289)
- [Air Pollutants results in increased abundance of Particulate Matter] which affects the expression of LONRF3 mRNA (PMID 32636363)
- [Air Pollutants results in increased abundance of Ozone] which results in increased expression of LOX mRNA (PMID 34911549)
- [Air Pollutants results in increased abundance of Particulate Matter] which results in decreased expression of LOX mRNA (PMID 32579111)
- [Air Pollutants results in increased abundance of Particulate Matter] which results in increased expression of LOXL3 mRNA (PMID 34356074)
- [Air Pollutants results in increased abundance of Particulate Matter] which results in increased expression of LOXL4 mRNA (PMID 34356074)
- [Air Pollutants results in increased abundance of Particulate Matter] which results in increased expression of LPAR1 mRNA (PMID 32579111)
- [Air Pollutants results in increased abundance of [Ozone co-treated with Soot]] which results in increased expression of LPAR2 mRNA (PMID 34911549)
- [Air Pollutants results in increased abundance of Ozone] which results in increased expression of LPAR2 mRNA (PMID 34911549)
- [Air Pollutants results in increased abundance of [Ozone co-treated with Soot]] which results in decreased expression of LPAR5 mRNA (PMID 34911549)
- [Air Pollutants results in increased abundance of Particulate Matter] which results in decreased expression of LPAR5 mRNA (PMID 36008994)
- [Air Pollutants results in increased abundance of Particulate Matter] which results in decreased expression of LPAR6 mRNA (PMID 36008994)
- [Air Pollutants results in increased abundance of [Ozone co-treated with Soot]] which results in increased expression of LPCAT4 mRNA (PMID 34911549)
- [Air Pollutants results in increased abundance of Particulate Matter] which results in increased expression of LPCAT4 mRNA (PMID 32579111)
- [Air Pollutants results in increased abundance of [Ozone co-treated with Soot]] which results in decreased expression of LPIN2 mRNA (PMID 34911549)
- [Air Pollutants results in increased abundance of Particulate Matter] which results in increased expression of LPL mRNA (PMID 36008994)
- [Air Pollutants results in increased abundance of Particulate Matter] which results in decreased expression of LPO mRNA (PMID 29883952)
- [Air Pollutants results in increased abundance of Particulate Matter] which results in increased expression of LPP mRNA (PMID 36008994)
- [Air Pollutants results in increased abundance of Particulate Matter] which results in increased expression of LPP2 mRNA (PMID 36858098)
- [Air Pollutants results in increased abundance of Soot] which results in increased expression of LRAT mRNA (PMID 34911549)
- [Air Pollutants results in increased abundance of Particulate Matter] which results in increased expression of LRATD2 mRNA (PMID 39002939)
- [Air Pollutants results in increased abundance of [Ozone co-treated with Soot]] which results in decreased expression of LRCH2 mRNA (PMID 34911549)
- [Air Pollutants results in increased abundance of Particulate Matter] which results in increased expression of LRFN1 mRNA (PMID 32579111)
- [Air Pollutants results in increased abundance of [Ozone co-treated with Soot]] which results in increased expression of LRG1 mRNA (PMID 34911549)
- [Air Pollutants results in increased abundance of Ozone] which results in increased expression of LRG1 mRNA (PMID 27106289, 34911549)
- [Air Pollutants results in increased abundance of Particulate Matter] which results in increased expression of LRIF1 mRNA (PMID 32579111)
- [Air Pollutants results in increased abundance of Particulate Matter] which results in increased expression of LRIG1 mRNA (PMID 30682754)
- [Air Pollutants results in increased abundance of Ozone] which results in decreased expression of LRIT1 mRNA (PMID 27106289)
- [Air Pollutants results in increased abundance of [Ozone co-treated with Soot]] which results in increased expression of LRMDA mRNA (PMID 34911549)
- [Air Pollutants results in increased abundance of Particulate Matter] which results in increased expression of LRP1 mRNA (PMID 32579111)
- [Air Pollutants results in increased abundance of [Ozone co-treated with Soot]] which results in increased expression of LRP11 mRNA (PMID 34911549)
- [Air Pollutants results in increased abundance of Ozone] which results in increased expression of LRP11 mRNA (PMID 34911549)
- [Air Pollutants results in increased abundance of [Ozone co-treated with Soot]] which results in increased expression of LRP12 mRNA (PMID 34911549)
- [Air Pollutants results in increased abundance of Ozone] which results in increased expression of LRP12 mRNA (PMID 34911549)
- [Air Pollutants results in increased abundance of Particulate Matter] which results in increased expression of LRP12 mRNA (PMID 36008994)
- [Air Pollutants results in increased abundance of Soot] which results in increased expression of LRP12 mRNA (PMID 34911549)
- [Air Pollutants results in increased abundance of [Ozone co-treated with Soot]] which results in increased expression of LRP2 mRNA (PMID 34911549)
- [Air Pollutants results in increased abundance of Ozone] which results in increased expression of LRP2 mRNA (PMID 34911549)
- [Air Pollutants results in increased abundance of Particulate Matter] which results in decreased expression of LRP2BP mRNA (PMID 36008994)
- [Air Pollutants results in increased abundance of Particulate Matter] which results in increased expression of LRP3 mRNA (PMID 32579111)
- [Air Pollutants results in increased abundance of [Ozone co-treated with Soot]] which results in decreased expression of LRP5 mRNA (PMID 34911549)
- [Air Pollutants results in increased abundance of [Ozone co-treated with Soot]] which results in increased expression of LRP8 mRNA (PMID 34911549)
- [Air Pollutants results in increased abundance of Ozone] which results in increased expression of LRR1 mRNA (PMID 27106289)
- [Air Pollutants results in increased abundance of Ozone] which results in decreased expression of LRRC15 mRNA (PMID 27106289)
- [Air Pollutants results in increased abundance of [Ozone co-treated with Soot]] which results in increased expression of LRRC17 mRNA (PMID 34911549)
- [Air Pollutants results in increased abundance of Ozone] which results in decreased expression of LRRC17 mRNA (PMID 27106289)
- [Air Pollutants results in increased abundance of [Ozone co-treated with Soot]] which results in increased expression of LRRC23 mRNA (PMID 34911549)
- [Air Pollutants results in increased abundance of Ozone] which results in increased expression of LRRC23 mRNA (PMID 34911549)
- [Air Pollutants results in increased abundance of Soot] which results in increased expression of LRRC25 mRNA (PMID 34911549)
- [Air Pollutants results in increased abundance of [Ozone co-treated with Soot]] which results in decreased expression of LRRC32 mRNA (PMID 34911549)
- [Air Pollutants results in increased abundance of Particulate Matter] which results in increased expression of LRRC32 mRNA (PMID 34356074, 36008994)
- [Air Pollutants results in increased abundance of [Ozone co-treated with Soot]] which results in increased expression of LRRC34 mRNA (PMID 34911549)
- [Air Pollutants results in increased abundance of [Ozone co-treated with Soot]] which results in decreased expression of LRRC36 mRNA (PMID 34911549)
- [Air Pollutants results in increased abundance of [Ozone co-treated with Soot]] which results in increased expression of LRRC40 mRNA (PMID 34911549)
- [Air Pollutants results in increased abundance of [Ozone co-treated with Soot]] which results in increased expression of LRRC46 mRNA (PMID 34911549)
- [Air Pollutants results in increased abundance of Ozone] which results in increased expression of LRRC46 mRNA (PMID 34911549)
- [Air Pollutants results in increased abundance of Particulate Matter] which results in increased expression of LRRC47 mRNA (PMID 32579111)
- [Air Pollutants results in increased abundance of [Ozone co-treated with Soot]] which results in increased expression of LRRC59 mRNA (PMID 34911549)
- [Air Pollutants results in increased abundance of [Ozone co-treated with Soot]] which results in increased expression of LRRC73 mRNA (PMID 34911549)
- [Air Pollutants results in increased abundance of Ozone] which results in increased expression of LRRC73 mRNA (PMID 34911549)
- [Air Pollutants results in increased abundance of [Ozone co-treated with Soot]] which results in increased expression of LRRC74B mRNA (PMID 34911549)
- [Air Pollutants results in increased abundance of [Ozone co-treated with Soot]] which results in decreased expression of LRRC8A mRNA (PMID 34911549)
- [Air Pollutants results in increased abundance of Ozone] which results in increased expression of LRRC8C mRNA (PMID 34911549)
- [Air Pollutants results in increased abundance of [Ozone co-treated with Soot]] which results in increased expression of LRRCC1 mRNA (PMID 34911549)
- [Air Pollutants results in increased abundance of [Ozone co-treated with Soot]] which results in increased expression of LRRIQ1 mRNA (PMID 34911549)
- [Air Pollutants results in increased abundance of Particulate Matter] which results in increased expression of LRRK2 mRNA (PMID 34356074)
- [Air Pollutants results in increased abundance of Particulate Matter] which results in decreased expression of LRRN2 mRNA (PMID 29883952)
- [Air Pollutants results in increased abundance of Particulate Matter] which results in increased expression of LRRN2 mRNA (PMID 32579111)
- [Air Pollutants results in increased abundance of Ozone] which results in decreased expression of LRRN3 mRNA (PMID 27106289)
- [Air Pollutants results in increased abundance of Particulate Matter] which results in increased expression of LRRTM1 mRNA (PMID 29883952)
- [Air Pollutants results in increased abundance of [Ozone co-treated with Soot]] which results in increased expression of LRTM2 mRNA (PMID 34911549)
- [Air Pollutants results in increased abundance of Ozone] which results in increased expression of LRTM2 mRNA (PMID 34911549)
- [Air Pollutants results in increased abundance of [Ozone co-treated with Soot]] which results in increased expression of LRWD1 mRNA (PMID 34911549)
- [Air Pollutants results in increased abundance of Ozone] which results in decreased expression of LSAMP mRNA (PMID 34911549)
- [Air Pollutants results in increased abundance of [Ozone co-treated with Soot]] which results in increased expression of LSM2 mRNA (PMID 34911549)
- [Air Pollutants results in increased abundance of [Ozone co-treated with Soot]] which results in increased expression of LSM4 mRNA (PMID 34911549)
- [Air Pollutants results in increased abundance of [Ozone co-treated with Soot]] which results in increased expression of LSM5 mRNA (PMID 34911549)
- [Air Pollutants results in increased abundance of [Ozone co-treated with Soot]] which results in increased expression of LSM6 mRNA (PMID 34911549)
- [Air Pollutants results in increased abundance of [Ozone co-treated with Soot]] which results in decreased expression of LSP1 mRNA (PMID 34911549)
- [Air Pollutants results in increased abundance of [Ozone co-treated with Soot]] which results in increased expression of LSR mRNA (PMID 34911549)
- [Air Pollutants results in increased abundance of Ozone] which results in increased expression of LSS mRNA (PMID 34911549)
- [Air Pollutants results in increased abundance of Particulate Matter] which results in decreased expression of LSS mRNA (PMID 32780721)
- [Air Pollutants results in increased abundance of [Ozone co-treated with Soot]] which results in decreased expression of LST1 mRNA (PMID 34911549)
- [Air Pollutants results in increased abundance of Particulate Matter] which results in increased expression of LTA mRNA (PMID 36008994)
- [Air Pollutants results in increased abundance of Ozone] which results in decreased expression of LTB mRNA (PMID 34911549)
- [Air Pollutants results in increased abundance of Particulate Matter] which results in increased expression of LTB mRNA (PMID 36008994)
- [Air Pollutants results in increased abundance of [Ozone co-treated with Soot]] which results in decreased expression of LTBP4 mRNA (PMID 34911549)
- [Air Pollutants results in increased abundance of Ozone] which results in decreased expression of LTBP4 mRNA (PMID 34911549)
- [Air Pollutants results in increased abundance of Particulate Matter] which results in increased expression of LTBP4 mRNA (PMID 32579111)
- [Air Pollutants results in increased abundance of Particulate Matter] which results in increased expression of LTBR mRNA (PMID 20932730)
- [Air Pollutants results in increased abundance of [Ozone co-treated with Soot]] which results in increased expression of LTF mRNA (PMID 34911549)
- [Air Pollutants results in increased abundance of Ozone] which results in increased expression of LTF mRNA (PMID 34911549)
- [Air Pollutants results in increased abundance of Particulate Matter] which results in increased expression of LTK mRNA (PMID 32579111)
- [Air Pollutants results in increased abundance of Particulate Matter] which results in increased expression of LUM mRNA (PMID 32579111)
- [Air Pollutants results in increased abundance of Ozone] which results in decreased expression of LY6A mRNA (PMID 34911549)
- [Air Pollutants results in increased abundance of [Ozone co-treated with Soot]] which results in decreased expression of LY6A2 mRNA (PMID 34911549)
- [Air Pollutants results in increased abundance of Soot] which results in increased expression of LY6C2 mRNA (PMID 34911549)
- [Air Pollutants results in increased abundance of [Ozone co-treated with Soot]] which results in decreased expression of LY6D mRNA (PMID 34911549)
- [Air Pollutants results in increased abundance of Ozone] which results in increased expression of LY6F mRNA (PMID 27106289)
- [Air Pollutants results in increased abundance of [Ozone co-treated with Soot]] which results in increased expression of LY6G6C mRNA (PMID 34911549)
- [Air Pollutants results in increased abundance of Ozone] which results in increased expression of LY6G6C mRNA (PMID 34911549)
- [Air Pollutants results in increased abundance of Particulate Matter] which results in decreased expression of LY6G6D mRNA (PMID 29883952)
- [Air Pollutants results in increased abundance of Ozone] which results in increased expression of LY75 mRNA (PMID 34911549)
- [Air Pollutants results in increased abundance of Particulate Matter] which results in increased expression of LY75 mRNA (PMID 29883952)
- [Air Pollutants results in increased abundance of Soot] which results in increased expression of LY75 mRNA (PMID 34911549)
- [Air Pollutants results in increased abundance of [Ozone co-treated with Soot]] which results in decreased expression of LY86 mRNA (PMID 34911549)
- [Air Pollutants results in increased abundance of Ozone] which results in decreased expression of LY86 mRNA (PMID 34911549)
- [Air Pollutants results in increased abundance of Particulate Matter] which results in decreased expression of LY86 mRNA (PMID 36008994)
- [Air Pollutants results in increased abundance of Particulate Matter] which results in increased expression of LY86 mRNA (PMID 32579111)
- [Air Pollutants results in increased abundance of [Ozone co-treated with Soot]] which results in decreased expression of LY9 mRNA (PMID 34911549)
- [Air Pollutants results in increased abundance of [Ozone co-treated with Soot]] which results in increased expression of LYPD6B mRNA (PMID 34911549)
- [Air Pollutants results in increased abundance of Ozone] which results in increased expression of LYRM9 mRNA (PMID 34911549)
- [Air Pollutants results in increased abundance of Particulate Matter] which results in increased expression of LYSET mRNA (PMID 32579111)
- [Air Pollutants results in increased abundance of [Ozone co-treated with Soot]] which results in decreased expression of LYSMD2 mRNA (PMID 34911549)
- [Air Pollutants results in increased abundance of Ozone] which results in decreased expression of LYSMD2 mRNA (PMID 34911549)
- [Air Pollutants results in increased abundance of Particulate Matter] which results in increased expression of LYSMD2 mRNA (PMID 29883952)
- [Air Pollutants results in increased abundance of Particulate Matter] which results in increased expression of LYST mRNA (PMID 32579111)
- [Air Pollutants results in increased abundance of [Ozone co-treated with Soot]] which results in decreased expression of LYVE1 mRNA (PMID 34911549)
- [Air Pollutants results in increased abundance of Ozone] which results in decreased expression of LYVE1 mRNA (PMID 34911549)
- [Air Pollutants results in increased abundance of [Ozone co-treated with Soot]] which results in decreased expression of LYZ1 mRNA (PMID 34911549)
- [Air Pollutants results in increased abundance of Particulate Matter] which results in increased expression of LYZ2 mRNA (PMID 32579111)
- [Air Pollutants results in increased abundance of Particulate Matter] which results in increased expression of LZTFL1 mRNA (PMID 29883952)
- [Air Pollutants results in increased abundance of Ozone] which results in increased expression of LZTR1 mRNA (PMID 34911549)
- [Air Pollutants results in increased abundance of Particulate Matter] which results in increased expression of LZTS1 mRNA (PMID 32579111)
- [Air Pollutants results in increased abundance of Particulate Matter] which results in decreased expression of LZTS3 mRNA (PMID 29883952)
- [Air Pollutants results in increased abundance of [Ozone co-treated with Soot]] which results in increased expression of M1AP mRNA (PMID 34911549)
- [Air Pollutants results in increased abundance of Ozone] which results in increased expression of M1AP mRNA (PMID 34911549)
- [Air Pollutants results in increased abundance of [Ozone co-treated with Soot]] which results in increased expression of MAB21L3 mRNA (PMID 34911549)
- [Air Pollutants results in increased abundance of Ozone] which results in increased expression of MAB21L3 mRNA (PMID 34911549)
- [Air Pollutants results in increased abundance of [Ozone co-treated with Soot]] which results in increased expression of MAB21L4 mRNA (PMID 34911549)
- [Air Pollutants results in increased abundance of Ozone] which results in increased expression of MAB21L4 mRNA (PMID 34911549)
- [Air Pollutants results in increased abundance of [Ozone co-treated with Soot]] which results in decreased expression of MACF1 mRNA (PMID 34911549)
- [Air Pollutants results in increased abundance of Ozone] which results in decreased expression of MACF1 mRNA (PMID 34911549)
- [Air Pollutants results in increased abundance of [Ozone co-treated with Soot]] which results in increased expression of MAD2L1 mRNA (PMID 34911549)
- [Air Pollutants results in increased abundance of Ozone] which results in increased expression of MAD2L1 mRNA (PMID 27106289, 34911549)
- [Air Pollutants results in increased abundance of Particulate Matter] which results in decreased expression of MAD2L1 mRNA (PMID 36008994)
- [Air Pollutants results in increased abundance of [Ozone co-treated with Soot]] which results in increased expression of MAD2L2 mRNA (PMID 34911549)
- [Air Pollutants results in increased abundance of [Ozone co-treated with Soot]] which results in decreased expression of MADD mRNA (PMID 34911549)
- [Air Pollutants results in increased abundance of Particulate Matter] which results in increased expression of MADD mRNA (PMID 32579111)
- [Air Pollutants results in increased abundance of Ozone] which results in decreased expression of MAF mRNA (PMID 34911549)
- [Air Pollutants results in increased abundance of Ozone] which results in increased expression of MAF mRNA (PMID 27106289)
- [Air Pollutants results in increased abundance of Particulate Matter] which results in decreased expression of MAF mRNA (PMID 29883952)
- [Air Pollutants results in increased abundance of [Ozone co-treated with Soot]] which results in decreased expression of MAF1 mRNA (PMID 34911549)
- [Air Pollutants results in increased abundance of Particulate Matter] which results in decreased expression of MAFB mRNA (PMID 36008994)
- [Air Pollutants results in increased abundance of [Ozone co-treated with Soot]] which results in increased expression of MAFF mRNA (PMID 34911549)
- [Air Pollutants results in increased abundance of Ozone] which results in increased expression of MAFF mRNA (PMID 34911549)
- [Air Pollutants results in increased abundance of Particulate Matter] which results in increased expression of MAFF mRNA (PMID 32780721)
- [Air Pollutants results in increased abundance of Particulate Matter] which results in increased expression of MAFG mRNA (PMID 32579111)
- [Air Pollutants results in increased abundance of [Ozone co-treated with Soot]] which results in decreased expression of MAFK mRNA (PMID 34911549)
- [Air Pollutants results in increased abundance of Ozone] which results in decreased expression of MAFK mRNA (PMID 34911549)
- [Air Pollutants results in increased abundance of [Ozone co-treated with Soot]] which results in decreased expression of MAGEE1 mRNA (PMID 34911549)
- [Air Pollutants results in increased abundance of Particulate Matter] which results in increased expression of MAGEH1 mRNA (PMID 32579111)
- [Air Pollutants results in increased abundance of Particulate Matter] which affects the expression of MAGEL2 mRNA (PMID 32636363)
- [Air Pollutants results in increased abundance of Particulate Matter] which results in increased expression of MAGEL2 mRNA (PMID 39002939)
- [Air Pollutants results in increased abundance of Ozone] which results in decreased expression of MAGI2 mRNA (PMID 34911549)
- [Air Pollutants results in increased abundance of Particulate Matter] which results in increased expression of MAGI2 mRNA (PMID 29883952)
- [Air Pollutants results in increased abundance of Ozone] which results in increased expression of MAGI3 mRNA (PMID 34911549)
- [Air Pollutants results in increased abundance of [Ozone co-treated with Soot]] which results in increased expression of MAL mRNA (PMID 34911549)
- [Air Pollutants results in increased abundance of Ozone] which results in increased expression of MAL mRNA (PMID 34911549)
- [Air Pollutants results in increased abundance of Particulate Matter] which results in increased expression of MALAT1 mRNA (PMID 32579111)
- [Air Pollutants results in increased abundance of Ozone] which results in increased expression of MALT1 mRNA (PMID 34911549)
- [Air Pollutants results in increased abundance of Particulate Matter] which results in increased expression of MALT1 mRNA (PMID 36008994)
- [Air Pollutants results in increased abundance of [Ozone co-treated with Soot]] which results in decreased expression of MAMDC2 mRNA (PMID 34911549)
- [Air Pollutants results in increased abundance of Ozone] which results in decreased expression of MAMDC2 mRNA (PMID 27106289, 34911549)
- [Air Pollutants results in increased abundance of Particulate Matter] which results in increased expression of MAML1 mRNA (PMID 32579111)
- [Air Pollutants results in increased abundance of [Ozone co-treated with Soot]] which results in decreased expression of MAML2 mRNA (PMID 34911549)
- [Air Pollutants results in increased abundance of [Ozone co-treated with Soot]] which results in decreased expression of MAML3 mRNA (PMID 34911549)
- [Air Pollutants results in increased abundance of [Ozone co-treated with Soot]] which results in decreased expression of MAMLD1 mRNA (PMID 34911549)
- [Air Pollutants results in increased abundance of Particulate Matter] which results in increased expression of MAN1C1 mRNA (PMID 32579111)
- [Air Pollutants results in increased abundance of Particulate Matter] which results in increased expression of MAN2A2 mRNA (PMID 32579111)
- [Air Pollutants results in increased abundance of [Ozone co-treated with Soot]] which results in decreased expression of MAN2C1 mRNA (PMID 34911549)
- [Air Pollutants results in increased abundance of Ozone] which results in decreased expression of MAN2C1 mRNA (PMID 34911549)
- [Air Pollutants results in increased abundance of Soot] which results in increased expression of MANEA mRNA (PMID 34911549)
- [Air Pollutants results in increased abundance of [Ozone co-treated with Soot]] which results in increased expression of MANF mRNA (PMID 34911549)
- [Air Pollutants results in increased abundance of Particulate Matter] which results in decreased expression of MAOB mRNA (PMID 29883952)
- [Air Pollutants results in increased abundance of [Ozone co-treated with Soot]] which results in increased expression of MAP1A mRNA (PMID 34911549)
- [Air Pollutants results in increased abundance of Ozone] which results in increased expression of MAP1A mRNA (PMID 27106289)
- [Air Pollutants results in increased abundance of Particulate Matter] which results in increased expression of MAP1A mRNA (PMID 32579111)
- [Air Pollutants results in increased abundance of Particulate Matter] which results in increased expression of MAP1LC3A mRNA (PMID 34037319)
- [Air Pollutants results in increased abundance of Particulate Matter] which results in increased expression of MAP1LC3A protein (PMID 34037319)
- Oils, Volatile inhibits the reaction [[Air Pollutants results in increased abundance of Particulate Matter] which results in increased expression of MAP1LC3A mRNA] (PMID 34037319)
- Oils, Volatile inhibits the reaction [[Air Pollutants results in increased abundance of Particulate Matter] which results in increased expression of MAP1LC3A protein] (PMID 34037319)
- [Air Pollutants results in increased abundance of Particulate Matter] which results in increased expression of and affects the localization of MAP1LC3B protein (PMID 37858773)
- [Air Pollutants results in increased abundance of Particulate Matter] which results in increased lipidation of MAP1LC3B protein (PMID 33780121)
- parthenolide inhibits the reaction [[Air Pollutants results in increased abundance of Particulate Matter] which results in increased expression of MAP1LC3B protein] (PMID 37858773)
- [Air Pollutants results in increased abundance of Particulate Matter] which results in increased expression of MAP1S mRNA (PMID 32579111)
- [Air Pollutants results in increased abundance of [Ozone co-treated with Soot]] which results in increased expression of MAP2 mRNA (PMID 34911549)
- [Air Pollutants results in increased abundance of Ozone] which results in increased expression of MAP2 mRNA (PMID 34911549)
- [Air Pollutants results in increased abundance of Particulate Matter] which results in decreased expression of MAP2 protein (PMID 39180775)
- [Air Pollutants results in increased abundance of [Ozone co-treated with Soot]] which results in decreased expression of MAP2K6 mRNA (PMID 34911549)
- [Air Pollutants results in increased abundance of Ozone] which results in decreased expression of MAP2K6 mRNA (PMID 34911549)
- [Air Pollutants results in increased abundance of Particulate Matter] which results in decreased expression of MAP2K6 mRNA (PMID 36008994)
- [Air Pollutants results in increased abundance of Particulate Matter] which results in decreased expression of MAP2K7 mRNA (PMID 29883952)
- [Air Pollutants results in increased abundance of [Ozone co-treated with Soot]] which results in decreased expression of MAP3K1 mRNA (PMID 34911549)
- [Air Pollutants results in increased abundance of [Ozone co-treated with Soot]] which results in decreased expression of MAP3K11 mRNA (PMID 34911549)
- [Air Pollutants results in increased abundance of Particulate Matter] which results in decreased expression of MAP3K12 mRNA (PMID 29883952)
